5-iodotubercidin
Rattus norvegicus, Comparative Toxicogenomics Database, MeSH C034214

5-iodotubercidin results in decreased phosphorylation of protein:
- Cdkn1b (PMID 26953159)
